hydrogen to dimethyl sulfoxide electron transfer (MetaCyc pathway)

2 reactions in ModelSEED biochemistry, ordered through shared intermediates.

1. DMSO + Menaquinols <=> H2O + Methyl sulfide + Menaquinones
  dimethyl sulfide:menaquinone oxidoreductase, rxn19546; EC 1.8.5.3
2. 2 H+ [inside] + H2 [outside] + Menaquinones [inside] <=> 2 H+ [outside] + Menaquinols [inside]
  menaquinone hydrogenase (acceptor), rxn26158; EC 1.12.99.6

Classes: Electron Transfer; Anaerobic Respiration; ; Generation of Precursor Metabolite and Energy